Kinase: Eif2ak1 (eukaryotic translation initiation factor 2 alpha kinase 1)
Species: Rattus norvegicus
Database: PhosphoSitePlus kinase-substrate dataset
Notation: residue and position, then seven residues on each side, with modifiable residues in lower case

Substrates (1):
- Eif2s1 (eukaryotic translation initiation factor 2 subunit alpha): S52 MILLSELsRRRIRSI in S1 (in vitro, human kinase)
